Organism: Pseudomonas aeruginosa PAO1
General function: organic phosphonate catabolic process
Specific function: Together with PhnG, PhnH and PhnI is required for the transfer of the ribose triphosphate moiety from ATP to methyl phosphonate.

## Pathways
Phosphonate and phosphinate metabolism (pae00440)

## Metabolites
Adenine; Adenosine triphosphate; alpha-D-Ribose 1-methylphosphonate 5-triphosphate; Methylphosphonate

## Gene Ontology
Function: ATP binding; ATPase activity; organic phosphonate catabolic process; transferase activity

Protein: Alpha-D-ribose 1-methylphosphonate 5-triphosphate synthase subunit PhnL (phnL, PA3375)